Organism: Escherichia coli K-12 MG1655
Location: Cell inner membrane; Multi-pass membrane protein
General function: Carbohydrate transport and metabolism
Specific function: Specific function unknown

## Gene Ontology
Component: cell part; integral to membrane; intrinsic to membrane; membrane; membrane part

## References
PMID 11258796, PMID 11206551

Protein: Uncharacterized inner membrane transporter yedA (yedA, Z3050, UniProt P0AA72)